TIF1 (SGD:S000001767)
Organism: Saccharomyces cerevisiae S288C
Type: Gene Ontology causal activity model
Gene products: TIF1

Activities:
1. translation initiation factor activity, enabled by TIF1 [direct assay: PMID 1502180]
   occurs in: cytoplasm [PMID 11914276]
   part of: translational initiation [PMID 1502180]